Target: SIRPB2
Organism: Homo sapiens
Identifier: Q5JXA9
Protein name: Signal-regulatory protein beta-2

Regulation collected from pathway and interaction resources:
AR (Androgen receptor) regulates transcription of SIRPB2 [HTRIdb; PMID 20610535]

Intercellular roles and location: cell surface, ligand, plasma membrane transmembrane, secreted, transmembrane, transmembrane predicted